GABAA receptor δ subunit
Class: ligand-gated ion channel
Family: GABAA receptors
Genes: human GABRD; mouse Gabrd; rat Gabrd

Ligands:
1. DS2 (agonist, selective; human; PMID 30275042)
2. gaboxadol (agonist, full agonist, selective; human)
3. tracazolate (agonist, selective; human; PMID 30275042)
4. TBPS (channel blocker, non-selective; human)
5. picrotoxin (channel blocker, non-selective; human)